BioModels MODEL3632127506: Jablonsky2008_kinetic_model_of_dimeric_PSII (part 1 of 15)

Publication: PMID 18845578

This is a kinetic model of the dimeric photosystem II (PSII).
The model has partially based on the earlier model used for simulation of the flash-induced period-four damped oscillation of oxygen evolution and chlorophyll fluorescence (Jablonsky J and Lazar D (2008) Biophys J, 94: 2725-2736 pubmedID: 18178650 ). For short description of reactions and initial concentrations, see the notes in the model file. For explanation of the value of the rate constants, see: Lazar D (2003) J. theor. Biol. 220:469-503 pubmedID: 12623282 ; Jablonsky J and Lazar D, 2008 Biophys J, 94: 2725-2736 pubmedID: 18178650 and Jablonsky, Susila and Lazar, 2008, DOI: 10.1093/bioinformatics/btn530 pubmedID: 18845578 ).
In this model the hypothetic cooperation in the water splitting is considered as the cross-backward-oxidation of the P680 (in the PSII which is already in the S2-state) by [YZoxS1] (in the PSII in which the S1-S2 transition is not finished). The cooperation (between compartment1 = 1st PSII and compartment2 = 2nd PSII) is the best explanation of the second turnover of PSII induced by short flashes which is available now. We concluded that the double turnover of the PSII induced by short flashes is caused either by the cooperation in the water splitting or our knowledge of the main pathway of the electron transport through the PSII is incomplete and besides D1-Y161, other cofactor which enables oxidation of the special chlorophyll pair (P680), e.g., L-Y34, must be considered.
The oxygen signal in the model is defined as a maximum of the sum of concentrations of the model forms in the iS3Yp-state (handled in MATLAB). This version of model cannot be used for simulation of the chlorophyll fluorescence because for simplicity the reactions behind the loss of excited state are not considered.
The meaning of the particular letters in the model is as follows: P – P680 (special chlorophyll pair), H – pheophytin, A – QA (the first quinone electron acceptor), B – QB (the second quinone electron acceptor), PQ – oxidized plastoquinone molecules in the PQ pool, PQH – reduced and protonated PQ molecules in the PQ pool, Y/Yp – reduced/oxidized state of tyrosine 161-D1, YD/YDox – reduced/oxidized state of tyrosine 160-D2, Sn (n = 0, 1, 2, 3) – the S-states of oxygen evolving complex (OEC), iSn (n = 0, 1, 2, 3) – the intermediate S-states of OEC.
All reactions describing electron transport through PSII entered into the model are assumed to be first order reactions with respect to one reactant and are defined as mass action reactions. Cooperation between photosystem II within dimer in the water splitting is described by the second order kinetics. This approach shows that the second order kinetics used for description of oxidation of the tyrosine D1-Y161 in the multi-units PSII model can be in this case justified.
two compartments => two photosystems II connected by cooperation in the water splitting
initial conditions:
S1=100%,
YDox=89%
PHABm = 0.25
PHAB = 0.75
list of reactions (compartments 1 and 2):
R1-R144 ... excitation
R145- R180... charge separation_open
R181- R216... charge separation_closed
R217-R324 ... charge stabilisation
R325-R360 ... recombination PpHm (P680+pheophytin-)
R361-R396... recombination PpAm (P680+QA-)
R397-R399 ... recombination S2Am (S2-state of OEC and QA-)
R400-R471 ... electron transfer from QA to QB
R472-R543 ... electron transfer from QA to QB-
R544-R687 ... exchange of double reduced QB by free plastoquinone molecule from the PQ pool
R688 ... Ox/red PQ and PQH
R689-R700 ... reduction of Pp by Yz in S0
R701-R712 ... reduction of Pp by Yz in S1
R713-R724 ... reduction of Pp by Yz in S2
R725-R736 ... reduction of Pp by Yz in S3
R737-R784 ... formation of the intermediated S-states iS0,1,2, 3
R785-R832 ... electron donation from OEC to YZox during the S0->S1, S1->S2, S2->S3, S3->S0 transitions (Kok cycle)
R833-R850 ... YD oxidation by S3/S2 state of OEC; YDox reduction by S0 state of OEC
R1701-R1750 ... cooperation between 1st and 2nd PSII

Compartments: compartment_1_1 (size 1); compartment_1_2 (size 1)

Species
- S0YPHAB_1_1 [compartment_1_1]: initial 0
- S0YPeHAB_1_1 [compartment_1_1]: initial 0
- S0YpPHAB_1_1 [compartment_1_1]: initial 0
- S0YpPeHAB_1_1 [compartment_1_1]: initial 0
- iS0YpPHAB_1_1 [compartment_1_1]: initial 0
- iS0YpPeHAB_1_1 [compartment_1_1]: initial 0
- S1YPHAB_1_1 [compartment_1_1]: initial 0.75
- S1YPeHAB_1_1 [compartment_1_1]: initial 0
- S1YpPHAB_1_1 [compartment_1_1]: initial 0
- S1YpPeHAB_1_1 [compartment_1_1]: initial 0
- iS1YpPHAB_1_1 [compartment_1_1]: initial 0
- iS1YpPeHAB_1_1 [compartment_1_1]: initial 0
- S2YPHAB_1_1 [compartment_1_1]: initial 0
- S2YPeHAB_1_1 [compartment_1_1]: initial 0
- S2YpPHAB_1_1 [compartment_1_1]: initial 0
- S2YpPeHAB_1_1 [compartment_1_1]: initial 0
- iS2YpPHAB_1_1 [compartment_1_1]: initial 0
- iS2YpPeHAB_1_1 [compartment_1_1]: initial 0
- S3YPHAB_1_1 [compartment_1_1]: initial 0
- S3YPeHAB_1_1 [compartment_1_1]: initial 0
- S3YpPHAB_1_1 [compartment_1_1]: initial 0
- S3YpPeHAB_1_1 [compartment_1_1]: initial 0
- iS3YpPHAB_1_1 [compartment_1_1]: initial 0
- iS3YpPeHAB_1_1 [compartment_1_1]: initial 0
- S0YPHmAB_1_1 [compartment_1_1]: initial 0
- S0YPeHmAB_1_1 [compartment_1_1]: initial 0
- S0YpPHmAB_1_1 [compartment_1_1]: initial 0
- S0YpPeHmAB_1_1 [compartment_1_1]: initial 0
- iS0YpPHmAB_1_1 [compartment_1_1]: initial 0
- iS0YpPeHmAB_1_1 [compartment_1_1]: initial 0
- S1YPHmAB_1_1 [compartment_1_1]: initial 0
- S1YPeHmAB_1_1 [compartment_1_1]: initial 0
- S1YpPHmAB_1_1 [compartment_1_1]: initial 0
- S1YpPeHmAB_1_1 [compartment_1_1]: initial 0
- iS1YpPHmAB_1_1 [compartment_1_1]: initial 0
- iS1YpPeHmAB_1_1 [compartment_1_1]: initial 0
- S2YPHmAB_1_1 [compartment_1_1]: initial 0
- S2YPeHmAB_1_1 [compartment_1_1]: initial 0
- S2YpPHmAB_1_1 [compartment_1_1]: initial 0
- S2YpPeHmAB_1_1 [compartment_1_1]: initial 0
- iS2YpPHmAB_1_1 [compartment_1_1]: initial 0
- iS2YpPeHmAB_1_1 [compartment_1_1]: initial 0
- S3YPHmAB_1_1 [compartment_1_1]: initial 0
- S3YPeHmAB_1_1 [compartment_1_1]: initial 0
- S3YpPHmAB_1_1 [compartment_1_1]: initial 0
- S3YpPeHmAB_1_1 [compartment_1_1]: initial 0
- iS3YpPHmAB_1_1 [compartment_1_1]: initial 0
- iS3YpPeHmAB_1_1 [compartment_1_1]: initial 0
- S0YPHAmB_1_1 [compartment_1_1]: initial 0
- S0YPeHAmB_1_1 [compartment_1_1]: initial 0
- S0YpPHAmB_1_1 [compartment_1_1]: initial 0
- S0YpPeHAmB_1_1 [compartment_1_1]: initial 0
- iS0YpPHAmB_1_1 [compartment_1_1]: initial 0
- iS0YpPeHAmB_1_1 [compartment_1_1]: initial 0
- S1YPHAmB_1_1 [compartment_1_1]: initial 0
- S1YPeHAmB_1_1 [compartment_1_1]: initial 0
- S1YpPHAmB_1_1 [compartment_1_1]: initial 0
- S1YpPeHAmB_1_1 [compartment_1_1]: initial 0
- iS1YpPHAmB_1_1 [compartment_1_1]: initial 0
- iS1YpPeHAmB_1_1 [compartment_1_1]: initial 0
- S2YPHAmB_1_1 [compartment_1_1]: initial 0
- S2YPeHAmB_1_1 [compartment_1_1]: initial 0
- S2YpPHAmB_1_1 [compartment_1_1]: initial 0
- S2YpPeHAmB_1_1 [compartment_1_1]: initial 0
- iS2YpPHAmB_1_1 [compartment_1_1]: initial 0
- iS2YpPeHAmB_1_1 [compartment_1_1]: initial 0
- S3YPHAmB_1_1 [compartment_1_1]: initial 0
- S3YPeHAmB_1_1 [compartment_1_1]: initial 0
- S3YpPHAmB_1_1 [compartment_1_1]: initial 0
- S3YpPeHAmB_1_1 [compartment_1_1]: initial 0
- iS3YpPHAmB_1_1 [compartment_1_1]: initial 0
- iS3YpPeHAmB_1_1 [compartment_1_1]: initial 0
- S0YPHmAmB_1_1 [compartment_1_1]: initial 0
- S0YPeHmAmB_1_1 [compartment_1_1]: initial 0
- S0YpPHmAmB_1_1 [compartment_1_1]: initial 0
- S0YpPeHmAmB_1_1 [compartment_1_1]: initial 0
- iS0YpPHmAmB_1_1 [compartment_1_1]: initial 0
- iS0YpPeHmAmB_1_1 [compartment_1_1]: initial 0
- S1YPHmAmB_1_1 [compartment_1_1]: initial 0
- S1YPeHmAmB_1_1 [compartment_1_1]: initial 0
- S1YpPHmAmB_1_1 [compartment_1_1]: initial 0
- S1YpPeHmAmB_1_1 [compartment_1_1]: initial 0
- iS1YpPHmAmB_1_1 [compartment_1_1]: initial 0
- iS1YpPeHmAmB_1_1 [compartment_1_1]: initial 0
- S2YPHmAmB_1_1 [compartment_1_1]: initial 0
- S2YPeHmAmB_1_1 [compartment_1_1]: initial 0
- S2YpPHmAmB_1_1 [compartment_1_1]: initial 0
- S2YpPeHmAmB_1_1 [compartment_1_1]: initial 0
- iS2YpPHmAmB_1_1 [compartment_1_1]: initial 0
- iS2YpPeHmAmB_1_1 [compartment_1_1]: initial 0
- S3YPHmAmB_1_1 [compartment_1_1]: initial 0
- S3YPeHmAmB_1_1 [compartment_1_1]: initial 0
- S3YpPHmAmB_1_1 [compartment_1_1]: initial 0
- S3YpPeHmAmB_1_1 [compartment_1_1]: initial 0
- iS3YpPHmAmB_1_1 [compartment_1_1]: initial 0
- iS3YpPeHmAmB_1_1 [compartment_1_1]: initial 0
- S0YPHmABm_1_1 [compartment_1_1]: initial 0
- S0YPeHmABm_1_1 [compartment_1_1]: initial 0
- S0YpPHmABm_1_1 [compartment_1_1]: initial 0
- S0YpPeHmABm_1_1 [compartment_1_1]: initial 0
- iS0YpPHmABm_1_1 [compartment_1_1]: initial 0
- iS0YpPeHmABm_1_1 [compartment_1_1]: initial 0
- S1YPHmABm_1_1 [compartment_1_1]: initial 0
- S1YPeHmABm_1_1 [compartment_1_1]: initial 0
- S1YpPHmABm_1_1 [compartment_1_1]: initial 0
- S1YpPeHmABm_1_1 [compartment_1_1]: initial 0
- iS1YpPHmABm_1_1 [compartment_1_1]: initial 0
- iS1YpPeHmABm_1_1 [compartment_1_1]: initial 0
- S2YPHmABm_1_1 [compartment_1_1]: initial 0
- S2YPeHmABm_1_1 [compartment_1_1]: initial 0
- S2YpPHmABm_1_1 [compartment_1_1]: initial 0
- S2YpPeHmABm_1_1 [compartment_1_1]: initial 0
- iS2YpPHmABm_1_1 [compartment_1_1]: initial 0
- iS2YpPeHmABm_1_1 [compartment_1_1]: initial 0
- S3YPHmABm_1_1 [compartment_1_1]: initial 0
- S3YPeHmABm_1_1 [compartment_1_1]: initial 0
- S3YpPHmABm_1_1 [compartment_1_1]: initial 0
- S3YpPeHmABm_1_1 [compartment_1_1]: initial 0
- iS3YpPHmABm_1_1 [compartment_1_1]: initial 0
- iS3YpPeHmABm_1_1 [compartment_1_1]: initial 0
- S0YPHAmBm_1_1 [compartment_1_1]: initial 0
- S0YPeHAmBm_1_1 [compartment_1_1]: initial 0
- S0YpPHAmBm_1_1 [compartment_1_1]: initial 0
- S0YpPeHAmBm_1_1 [compartment_1_1]: initial 0
- iS0YpPHAmBm_1_1 [compartment_1_1]: initial 0
- iS0YpPeHAmBm_1_1 [compartment_1_1]: initial 0
- S1YPHAmBm_1_1 [compartment_1_1]: initial 0
- S1YPeHAmBm_1_1 [compartment_1_1]: initial 0
- S1YpPHAmBm_1_1 [compartment_1_1]: initial 0
- S1YpPeHAmBm_1_1 [compartment_1_1]: initial 0
- iS1YpPHAmBm_1_1 [compartment_1_1]: initial 0
- iS1YpPeHAmBm_1_1 [compartment_1_1]: initial 0
- S2YPHAmBm_1_1 [compartment_1_1]: initial 0
- S2YPeHAmBm_1_1 [compartment_1_1]: initial 0
- S2YpPHAmBm_1_1 [compartment_1_1]: initial 0
- S2YpPeHAmBm_1_1 [compartment_1_1]: initial 0
- iS2YpPHAmBm_1_1 [compartment_1_1]: initial 0
- iS2YpPeHAmBm_1_1 [compartment_1_1]: initial 0
- S3YPHAmBm_1_1 [compartment_1_1]: initial 0
- S3YPeHAmBm_1_1 [compartment_1_1]: initial 0
- S3YpPHAmBm_1_1 [compartment_1_1]: initial 0
- S3YpPeHAmBm_1_1 [compartment_1_1]: initial 0
- iS3YpPHAmBm_1_1 [compartment_1_1]: initial 0
- iS3YpPeHAmBm_1_1 [compartment_1_1]: initial 0
- S0YPHABmm_1_1 [compartment_1_1]: initial 0
- S0YPeHABmm_1_1 [compartment_1_1]: initial 0
- S0YpPHABmm_1_1 [compartment_1_1]: initial 0
- S0YpPeHABmm_1_1 [compartment_1_1]: initial 0
- iS0YpPHABmm_1_1 [compartment_1_1]: initial 0
- iS0YpPeHABmm_1_1 [compartment_1_1]: initial 0
- S1YPHABmm_1_1 [compartment_1_1]: initial 0
- S1YPeHABmm_1_1 [compartment_1_1]: initial 0
- S1YpPHABmm_1_1 [compartment_1_1]: initial 0
- S1YpPeHABmm_1_1 [compartment_1_1]: initial 0
- iS1YpPHABmm_1_1 [compartment_1_1]: initial 0
- iS1YpPeHABmm_1_1 [compartment_1_1]: initial 0
- S2YPHABmm_1_1 [compartment_1_1]: initial 0
- S2YPeHABmm_1_1 [compartment_1_1]: initial 0
- S2YpPHABmm_1_1 [compartment_1_1]: initial 0
- S2YpPeHABmm_1_1 [compartment_1_1]: initial 0
- iS2YpPHABmm_1_1 [compartment_1_1]: initial 0
- iS2YpPeHABmm_1_1 [compartment_1_1]: initial 0
- S3YPHABmm_1_1 [compartment_1_1]: initial 0
- S3YPeHABmm_1_1 [compartment_1_1]: initial 0
- S3YpPHABmm_1_1 [compartment_1_1]: initial 0
- S3YpPeHABmm_1_1 [compartment_1_1]: initial 0
- iS3YpPHABmm_1_1 [compartment_1_1]: initial 0
- iS3YpPeHABmm_1_1 [compartment_1_1]: initial 0
- S0YPHmAmBm_1_1 [compartment_1_1]: initial 0
- S0YPeHmAmBm_1_1 [compartment_1_1]: initial 0
- S0YpPHmAmBm_1_1 [compartment_1_1]: initial 0
- S0YpPeHmAmBm_1_1 [compartment_1_1]: initial 0
- iS0YpPHmAmBm_1_1 [compartment_1_1]: initial 0
- iS0YpPeHmAmBm_1_1 [compartment_1_1]: initial 0
- S1YPHmAmBm_1_1 [compartment_1_1]: initial 0
- S1YPeHmAmBm_1_1 [compartment_1_1]: initial 0
- S1YpPHmAmBm_1_1 [compartment_1_1]: initial 0
- S1YpPeHmAmBm_1_1 [compartment_1_1]: initial 0
- iS1YpPHmAmBm_1_1 [compartment_1_1]: initial 0
- iS1YpPeHmAmBm_1_1 [compartment_1_1]: initial 0
- S2YPHmAmBm_1_1 [compartment_1_1]: initial 0
- S2YPeHmAmBm_1_1 [compartment_1_1]: initial 0
- S2YpPHmAmBm_1_1 [compartment_1_1]: initial 0
- S2YpPeHmAmBm_1_1 [compartment_1_1]: initial 0
- iS2YpPHmAmBm_1_1 [compartment_1_1]: initial 0
- iS2YpPeHmAmBm_1_1 [compartment_1_1]: initial 0
- S3YPHmAmBm_1_1 [compartment_1_1]: initial 0
- S3YPeHmAmBm_1_1 [compartment_1_1]: initial 0
- S3YpPHmAmBm_1_1 [compartment_1_1]: initial 0
- S3YpPeHmAmBm_1_1 [compartment_1_1]: initial 0
- iS3YpPHmAmBm_1_1 [compartment_1_1]: initial 0
- iS3YpPeHmAmBm_1_1 [compartment_1_1]: initial 0
- S0YPHmABmm_1_1 [compartment_1_1]: initial 0
- S0YPeHmABmm_1_1 [compartment_1_1]: initial 0
- S0YpPHmABmm_1_1 [compartment_1_1]: initial 0
- S0YpPeHmABmm_1_1 [compartment_1_1]: initial 0
- iS0YpPHmABmm_1_1 [compartment_1_1]: initial 0
- iS0YpPeHmABmm_1_1 [compartment_1_1]: initial 0
- S1YPHmABmm_1_1 [compartment_1_1]: initial 0
- S1YPeHmABmm_1_1 [compartment_1_1]: initial 0
- S1YpPHmABmm_1_1 [compartment_1_1]: initial 0
- S1YpPeHmABmm_1_1 [compartment_1_1]: initial 0
- iS1YpPHmABmm_1_1 [compartment_1_1]: initial 0
- iS1YpPeHmABmm_1_1 [compartment_1_1]: initial 0
- S2YPHmABmm_1_1 [compartment_1_1]: initial 0
- S2YPeHmABmm_1_1 [compartment_1_1]: initial 0
- S2YpPHmABmm_1_1 [compartment_1_1]: initial 0
- S2YpPeHmABmm_1_1 [compartment_1_1]: initial 0
- iS2YpPHmABmm_1_1 [compartment_1_1]: initial 0
- iS2YpPeHmABmm_1_1 [compartment_1_1]: initial 0
- S3YPHmABmm_1_1 [compartment_1_1]: initial 0
- S3YPeHmABmm_1_1 [compartment_1_1]: initial 0
- S3YpPHmABmm_1_1 [compartment_1_1]: initial 0
- S3YpPeHmABmm_1_1 [compartment_1_1]: initial 0
- iS3YpPHmABmm_1_1 [compartment_1_1]: initial 0
- iS3YpPeHmABmm_1_1 [compartment_1_1]: initial 0
- S0YPHAmBmm_1_1 [compartment_1_1]: initial 0
- S0YPeHAmBmm_1_1 [compartment_1_1]: initial 0
- S0YpPHAmBmm_1_1 [compartment_1_1]: initial 0
- S0YpPeHAmBmm_1_1 [compartment_1_1]: initial 0
- iS0YpPHAmBmm_1_1 [compartment_1_1]: initial 0
- iS0YpPeHAmBmm_1_1 [compartment_1_1]: initial 0
- S1YPHAmBmm_1_1 [compartment_1_1]: initial 0
- S1YPeHAmBmm_1_1 [compartment_1_1]: initial 0
- S1YpPHAmBmm_1_1 [compartment_1_1]: initial 0
- S1YpPeHAmBmm_1_1 [compartment_1_1]: initial 0
- iS1YpPHAmBmm_1_1 [compartment_1_1]: initial 0
- iS1YpPeHAmBmm_1_1 [compartment_1_1]: initial 0
- S2YPHAmBmm_1_1 [compartment_1_1]: initial 0
- S2YPeHAmBmm_1_1 [compartment_1_1]: initial 0
- S2YpPHAmBmm_1_1 [compartment_1_1]: initial 0
- S2YpPeHAmBmm_1_1 [compartment_1_1]: initial 0
- iS2YpPHAmBmm_1_1 [compartment_1_1]: initial 0
- iS2YpPeHAmBmm_1_1 [compartment_1_1]: initial 0
- S3YPHAmBmm_1_1 [compartment_1_1]: initial 0
- S3YPeHAmBmm_1_1 [compartment_1_1]: initial 0
- S3YpPHAmBmm_1_1 [compartment_1_1]: initial 0
- S3YpPeHAmBmm_1_1 [compartment_1_1]: initial 0
- iS3YpPHAmBmm_1_1 [compartment_1_1]: initial 0
- iS3YpPeHAmBmm_1_1 [compartment_1_1]: initial 0
- S0YPHmAmBmm_1_1 [compartment_1_1]: initial 0
- S0YPeHmAmBmm_1_1 [compartment_1_1]: initial 0
- S0YpPHmAmBmm_1_1 [compartment_1_1]: initial 0
- S0YpPeHmAmBmm_1_1 [compartment_1_1]: initial 0
- iS0YpPHmAmBmm_1_1 [compartment_1_1]: initial 0
- iS0YpPeHmAmBmm_1_1 [compartment_1_1]: initial 0
- S1YPHmAmBmm_1_1 [compartment_1_1]: initial 0
- S1YPeHmAmBmm_1_1 [compartment_1_1]: initial 0
- S1YpPHmAmBmm_1_1 [compartment_1_1]: initial 0
- S1YpPeHmAmBmm_1_1 [compartment_1_1]: initial 0
- iS1YpPHmAmBmm_1_1 [compartment_1_1]: initial 0
- iS1YpPeHmAmBmm_1_1 [compartment_1_1]: initial 0
- S2YPHmAmBmm_1_1 [compartment_1_1]: initial 0
- S2YPeHmAmBmm_1_1 [compartment_1_1]: initial 0
- S2YpPHmAmBmm_1_1 [compartment_1_1]: initial 0
- S2YpPeHmAmBmm_1_1 [compartment_1_1]: initial 0
- iS2YpPHmAmBmm_1_1 [compartment_1_1]: initial 0
- iS2YpPeHmAmBmm_1_1 [compartment_1_1]: initial 0
- S3YPHmAmBmm_1_1 [compartment_1_1]: initial 0
- S3YPeHmAmBmm_1_1 [compartment_1_1]: initial 0
- S3YpPHmAmBmm_1_1 [compartment_1_1]: initial 0
- S3YpPeHmAmBmm_1_1 [compartment_1_1]: initial 0
- iS3YpPHmAmBmm_1_1 [compartment_1_1]: initial 0
- iS3YpPeHmAmBmm_1_1 [compartment_1_1]: initial 0
- S0YPHABm_1_1 [compartment_1_1]: initial 0
- S0YPeHABm_1_1 [compartment_1_1]: initial 0
- S0YpPHABm_1_1 [compartment_1_1]: initial 0
- S0YpPeHABm_1_1 [compartment_1_1]: initial 0
- iS0YpPHABm_1_1 [compartment_1_1]: initial 0
- iS0YpPeHABm_1_1 [compartment_1_1]: initial 0
- S1YPHABm_1_1 [compartment_1_1]: initial 0.25
- S1YPeHABm_1_1 [compartment_1_1]: initial 0
- S1YpPHABm_1_1 [compartment_1_1]: initial 0
- S1YpPeHABm_1_1 [compartment_1_1]: initial 0
- iS1YpPHABm_1_1 [compartment_1_1]: initial 0
- iS1YpPeHABm_1_1 [compartment_1_1]: initial 0
- S2YPHABm_1_1 [compartment_1_1]: initial 0
- S2YPeHABm_1_1 [compartment_1_1]: initial 0
- S2YpPHABm_1_1 [compartment_1_1]: initial 0
- S2YpPeHABm_1_1 [compartment_1_1]: initial 0
- iS2YpPHABm_1_1 [compartment_1_1]: initial 0
- iS2YpPeHABm_1_1 [compartment_1_1]: initial 0
- S3YPHABm_1_1 [compartment_1_1]: initial 0
- S3YPeHABm_1_1 [compartment_1_1]: initial 0
- S3YpPHABm_1_1 [compartment_1_1]: initial 0
- S3YpPeHABm_1_1 [compartment_1_1]: initial 0
- iS3YpPHABm_1_1 [compartment_1_1]: initial 0
- iS3YpPeHABm_1_1 [compartment_1_1]: initial 0
- S0YPpHmAB_1_1 [compartment_1_1]: initial 0
- S0YpPpHmAB_1_1 [compartment_1_1]: initial 0
- iS0YpPpHmAB_1_1 [compartment_1_1]: initial 0
- S1YPpHmAB_1_1 [compartment_1_1]: initial 0
- S1YpPpHmAB_1_1 [compartment_1_1]: initial 0
- iS1YpPpHmAB_1_1 [compartment_1_1]: initial 0
- S2YPpHmAB_1_1 [compartment_1_1]: initial 0
- S2YpPpHmAB_1_1 [compartment_1_1]: initial 0
- iS2YpPpHmAB_1_1 [compartment_1_1]: initial 0
- S3YPpHmAB_1_1 [compartment_1_1]: initial 0
- S3YpPpHmAB_1_1 [compartment_1_1]: initial 0
- iS3YpPpHmAB_1_1 [compartment_1_1]: initial 0
- S0YPpHmABm_1_1 [compartment_1_1]: initial 0
- S0YpPpHmABm_1_1 [compartment_1_1]: initial 0
- iS0YpPpHmABm_1_1 [compartment_1_1]: initial 0
- S1YPpHmABm_1_1 [compartment_1_1]: initial 0
- S1YpPpHmABm_1_1 [compartment_1_1]: initial 0
- iS1YpPpHmABm_1_1 [compartment_1_1]: initial 0
- S2YPpHmABm_1_1 [compartment_1_1]: initial 0
- S2YpPpHmABm_1_1 [compartment_1_1]: initial 0
- iS2YpPpHmABm_1_1 [compartment_1_1]: initial 0
- S3YPpHmABm_1_1 [compartment_1_1]: initial 0
- S3YpPpHmABm_1_1 [compartment_1_1]: initial 0
- iS3YpPpHmABm_1_1 [compartment_1_1]: initial 0
- S0YPpHmABmm_1_1 [compartment_1_1]: initial 0
- S0YpPpHmABmm_1_1 [compartment_1_1]: initial 0
- iS0YpPpHmABmm_1_1 [compartment_1_1]: initial 0
- S1YPpHmABmm_1_1 [compartment_1_1]: initial 0
- S1YpPpHmABmm_1_1 [compartment_1_1]: initial 0
- iS1YpPpHmABmm_1_1 [compartment_1_1]: initial 0
- S2YPpHmABmm_1_1 [compartment_1_1]: initial 0
- S2YpPpHmABmm_1_1 [compartment_1_1]: initial 0
- iS2YpPpHmABmm_1_1 [compartment_1_1]: initial 0
- S3YPpHmABmm_1_1 [compartment_1_1]: initial 0
- S3YpPpHmABmm_1_1 [compartment_1_1]: initial 0
- iS3YpPpHmABmm_1_1 [compartment_1_1]: initial 0
- S0YPpHmAmB_1_1 [compartment_1_1]: initial 0
- S0YpPpHmAmB_1_1 [compartment_1_1]: initial 0
- iS0YpPpHmAmB_1_1 [compartment_1_1]: initial 0
- S1YPpHmAmB_1_1 [compartment_1_1]: initial 0
- S1YpPpHmAmB_1_1 [compartment_1_1]: initial 0
- iS1YpPpHmAmB_1_1 [compartment_1_1]: initial 0
- S2YPpHmAmB_1_1 [compartment_1_1]: initial 0
- S2YpPpHmAmB_1_1 [compartment_1_1]: initial 0
- iS2YpPpHmAmB_1_1 [compartment_1_1]: initial 0
- S3YPpHmAmB_1_1 [compartment_1_1]: initial 0
- S3YpPpHmAmB_1_1 [compartment_1_1]: initial 0
- iS3YpPpHmAmB_1_1 [compartment_1_1]: initial 0
- S0YPpHmAmBm_1_1 [compartment_1_1]: initial 0
- S0YpPpHmAmBm_1_1 [compartment_1_1]: initial 0
- iS0YpPpHmAmBm_1_1 [compartment_1_1]: initial 0
- S1YPpHmAmBm_1_1 [compartment_1_1]: initial 0
- S1YpPpHmAmBm_1_1 [compartment_1_1]: initial 0
- iS1YpPpHmAmBm_1_1 [compartment_1_1]: initial 0
- S2YPpHmAmBm_1_1 [compartment_1_1]: initial 0
- S2YpPpHmAmBm_1_1 [compartment_1_1]: initial 0
- iS2YpPpHmAmBm_1_1 [compartment_1_1]: initial 0
- S3YPpHmAmBm_1_1 [compartment_1_1]: initial 0
- S3YpPpHmAmBm_1_1 [compartment_1_1]: initial 0
- iS3YpPpHmAmBm_1_1 [compartment_1_1]: initial 0
- S0YPpHmAmBmm_1_1 [compartment_1_1]: initial 0
- S0YpPpHmAmBmm_1_1 [compartment_1_1]: initial 0
- iS0YpPpHmAmBmm_1_1 [compartment_1_1]: initial 0
- S1YPpHmAmBmm_1_1 [compartment_1_1]: initial 0
- S1YpPpHmAmBmm_1_1 [compartment_1_1]: initial 0
- iS1YpPpHmAmBmm_1_1 [compartment_1_1]: initial 0
- S2YPpHmAmBmm_1_1 [compartment_1_1]: initial 0
- S2YpPpHmAmBmm_1_1 [compartment_1_1]: initial 0
- iS2YpPpHmAmBmm_1_1 [compartment_1_1]: initial 0
- S3YPpHmAmBmm_1_1 [compartment_1_1]: initial 0
- S3YpPpHmAmBmm_1_1 [compartment_1_1]: initial 0
- iS3YpPpHmAmBmm_1_1 [compartment_1_1]: initial 0
- S0YPpHAmB_1_1 [compartment_1_1]: initial 0
- S0YpPpHAmB_1_1 [compartment_1_1]: initial 0
- iS0YpPpHAmB_1_1 [compartment_1_1]: initial 0
- S1YPpHAmB_1_1 [compartment_1_1]: initial 0
- S1YpPpHAmB_1_1 [compartment_1_1]: initial 0
- iS1YpPpHAmB_1_1 [compartment_1_1]: initial 0
- S2YPpHAmB_1_1 [compartment_1_1]: initial 0
- S2YpPpHAmB_1_1 [compartment_1_1]: initial 0
- iS2YpPpHAmB_1_1 [compartment_1_1]: initial 0
- S3YPpHAmB_1_1 [compartment_1_1]: initial 0
- S3YpPpHAmB_1_1 [compartment_1_1]: initial 0
- iS3YpPpHAmB_1_1 [compartment_1_1]: initial 0
- S0YPpHAmBm_1_1 [compartment_1_1]: initial 0
- S0YpPpHAmBm_1_1 [compartment_1_1]: initial 0
- iS0YpPpHAmBm_1_1 [compartment_1_1]: initial 0
- S1YPpHAmBm_1_1 [compartment_1_1]: initial 0
- S1YpPpHAmBm_1_1 [compartment_1_1]: initial 0
- iS1YpPpHAmBm_1_1 [compartment_1_1]: initial 0
- S2YPpHAmBm_1_1 [compartment_1_1]: initial 0
- S2YpPpHAmBm_1_1 [compartment_1_1]: initial 0
- iS2YpPpHAmBm_1_1 [compartment_1_1]: initial 0
- S3YPpHAmBm_1_1 [compartment_1_1]: initial 0
- S3YpPpHAmBm_1_1 [compartment_1_1]: initial 0
- iS3YpPpHAmBm_1_1 [compartment_1_1]: initial 0
- S0YPpHAmBmm_1_1 [compartment_1_1]: initial 0
- S0YpPpHAmBmm_1_1 [compartment_1_1]: initial 0
- iS0YpPpHAmBmm_1_1 [compartment_1_1]: initial 0
- S1YPpHAmBmm_1_1 [compartment_1_1]: initial 0
- S1YpPpHAmBmm_1_1 [compartment_1_1]: initial 0
- iS1YpPpHAmBmm_1_1 [compartment_1_1]: initial 0
- S2YPpHAmBmm_1_1 [compartment_1_1]: initial 0
- S2YpPpHAmBmm_1_1 [compartment_1_1]: initial 0
- iS2YpPpHAmBmm_1_1 [compartment_1_1]: initial 0
- S3YPpHAmBmm_1_1 [compartment_1_1]: initial 0
- S3YpPpHAmBmm_1_1 [compartment_1_1]: initial 0
- iS3YpPpHAmBmm_1_1 [compartment_1_1]: initial 0
- S0YPpHABm_1_1 [compartment_1_1]: initial 0
- S0YpPpHABm_1_1 [compartment_1_1]: initial 0
- iS0YpPpHABm_1_1 [compartment_1_1]: initial 0
- S1YPpHABm_1_1 [compartment_1_1]: initial 0
- S1YpPpHABm_1_1 [compartment_1_1]: initial 0
- iS1YpPpHABm_1_1 [compartment_1_1]: initial 0
- S2YPpHABm_1_1 [compartment_1_1]: initial 0
- S2YpPpHABm_1_1 [compartment_1_1]: initial 0
- iS2YpPpHABm_1_1 [compartment_1_1]: initial 0
- S3YPpHABm_1_1 [compartment_1_1]: initial 0
- S3YpPpHABm_1_1 [compartment_1_1]: initial 0
- iS3YpPpHABm_1_1 [compartment_1_1]: initial 0
- S0YPpHABmm_1_1 [compartment_1_1]: initial 0
- S0YpPpHABmm_1_1 [compartment_1_1]: initial 0
- iS0YpPpHABmm_1_1 [compartment_1_1]: initial 0
- S1YPpHABmm_1_1 [compartment_1_1]: initial 0
- S1YpPpHABmm_1_1 [compartment_1_1]: initial 0
- iS1YpPpHABmm_1_1 [compartment_1_1]: initial 0
- S2YPpHABmm_1_1 [compartment_1_1]: initial 0
- S2YpPpHABmm_1_1 [compartment_1_1]: initial 0
- iS2YpPpHABmm_1_1 [compartment_1_1]: initial 0
- S3YPpHABmm_1_1 [compartment_1_1]: initial 0
- S3YpPpHABmm_1_1 [compartment_1_1]: initial 0
- iS3YpPpHABmm_1_1 [compartment_1_1]: initial 0
- PQ_1_1 [compartment_1_1]: initial 3.5
- S0YPpHAB_1_1 [compartment_1_1]: initial 0
- PQH_1_1 [compartment_1_1]: initial 0
- S0YpPpHAB_1_1 [compartment_1_1]: initial 0
- iS0YpPpHAB_1_1 [compartment_1_1]: initial 0
- S1YPpHAB_1_1 [compartment_1_1]: initial 0
- S1YpPpHAB_1_1 [compartment_1_1]: initial 0
- iS1YpPpHAB_1_1 [compartment_1_1]: initial 0
- S2YPpHAB_1_1 [compartment_1_1]: initial 0
- S2YpPpHAB_1_1 [compartment_1_1]: initial 0
- iS2YpPpHAB_1_1 [compartment_1_1]: initial 0
- S3YPpHAB_1_1 [compartment_1_1]: initial 0
- S3YpPpHAB_1_1 [compartment_1_1]: initial 0
- iS3YpPpHAB_1_1 [compartment_1_1]: initial 0
- YD_1_1 [compartment_1_1]: initial 0.11
- YDox_1_1 [compartment_1_1]: initial 0.89
- S0YPHAB_1_2 [compartment_1_2]: initial 0
- S0YPeHAB_1_2 [compartment_1_2]: initial 0
- S0YpPHAB_1_2 [compartment_1_2]: initial 0
- S0YpPeHAB_1_2 [compartment_1_2]: initial 0
- iS0YpPHAB_1_2 [compartment_1_2]: initial 0
- iS0YpPeHAB_1_2 [compartment_1_2]: initial 0
- S1YPHAB_1_2 [compartment_1_2]: initial 0.75
- S1YPeHAB_1_2 [compartment_1_2]: initial 0
- S1YpPHAB_1_2 [compartment_1_2]: initial 0
- S1YpPeHAB_1_2 [compartment_1_2]: initial 0
- iS1YpPHAB_1_2 [compartment_1_2]: initial 0
- iS1YpPeHAB_1_2 [compartment_1_2]: initial 0
- S2YPHAB_1_2 [compartment_1_2]: initial 0
- S2YPeHAB_1_2 [compartment_1_2]: initial 0
- S2YpPHAB_1_2 [compartment_1_2]: initial 0
- S2YpPeHAB_1_2 [compartment_1_2]: initial 0
- iS2YpPHAB_1_2 [compartment_1_2]: initial 0
- iS2YpPeHAB_1_2 [compartment_1_2]: initial 0
- S3YPHAB_1_2 [compartment_1_2]: initial 0
- S3YPeHAB_1_2 [compartment_1_2]: initial 0
- S3YpPHAB_1_2 [compartment_1_2]: initial 0
- S3YpPeHAB_1_2 [compartment_1_2]: initial 0
- iS3YpPHAB_1_2 [compartment_1_2]: initial 0
- iS3YpPeHAB_1_2 [compartment_1_2]: initial 0
- S0YPHmAB_1_2 [compartment_1_2]: initial 0
- S0YPeHmAB_1_2 [compartment_1_2]: initial 0
- S0YpPHmAB_1_2 [compartment_1_2]: initial 0
- S0YpPeHmAB_1_2 [compartment_1_2]: initial 0
- iS0YpPHmAB_1_2 [compartment_1_2]: initial 0
- iS0YpPeHmAB_1_2 [compartment_1_2]: initial 0
- S1YPHmAB_1_2 [compartment_1_2]: initial 0
- S1YPeHmAB_1_2 [compartment_1_2]: initial 0
- S1YpPHmAB_1_2 [compartment_1_2]: initial 0
- S1YpPeHmAB_1_2 [compartment_1_2]: initial 0
- iS1YpPHmAB_1_2 [compartment_1_2]: initial 0
- iS1YpPeHmAB_1_2 [compartment_1_2]: initial 0
- S2YPHmAB_1_2 [compartment_1_2]: initial 0
- S2YPeHmAB_1_2 [compartment_1_2]: initial 0
- S2YpPHmAB_1_2 [compartment_1_2]: initial 0
- S2YpPeHmAB_1_2 [compartment_1_2]: initial 0
- iS2YpPHmAB_1_2 [compartment_1_2]: initial 0
- iS2YpPeHmAB_1_2 [compartment_1_2]: initial 0
- S3YPHmAB_1_2 [compartment_1_2]: initial 0
- S3YPeHmAB_1_2 [compartment_1_2]: initial 0
- S3YpPHmAB_1_2 [compartment_1_2]: initial 0
- S3YpPeHmAB_1_2 [compartment_1_2]: initial 0
- iS3YpPHmAB_1_2 [compartment_1_2]: initial 0
- iS3YpPeHmAB_1_2 [compartment_1_2]: initial 0
- S0YPHAmB_1_2 [compartment_1_2]: initial 0
- S0YPeHAmB_1_2 [compartment_1_2]: initial 0
- S0YpPHAmB_1_2 [compartment_1_2]: initial 0
- S0YpPeHAmB_1_2 [compartment_1_2]: initial 0
- iS0YpPHAmB_1_2 [compartment_1_2]: initial 0
- iS0YpPeHAmB_1_2 [compartment_1_2]: initial 0
- S1YPHAmB_1_2 [compartment_1_2]: initial 0
- S1YPeHAmB_1_2 [compartment_1_2]: initial 0
- S1YpPHAmB_1_2 [compartment_1_2]: initial 0
- S1YpPeHAmB_1_2 [compartment_1_2]: initial 0
- iS1YpPHAmB_1_2 [compartment_1_2]: initial 0
- iS1YpPeHAmB_1_2 [compartment_1_2]: initial 0
- S2YPHAmB_1_2 [compartment_1_2]: initial 0
- S2YPeHAmB_1_2 [compartment_1_2]: initial 0
- S2YpPHAmB_1_2 [compartment_1_2]: initial 0
- S2YpPeHAmB_1_2 [compartment_1_2]: initial 0
- iS2YpPHAmB_1_2 [compartment_1_2]: initial 0
- iS2YpPeHAmB_1_2 [compartment_1_2]: initial 0
- S3YPHAmB_1_2 [compartment_1_2]: initial 0
- S3YPeHAmB_1_2 [compartment_1_2]: initial 0
- S3YpPHAmB_1_2 [compartment_1_2]: initial 0
- S3YpPeHAmB_1_2 [compartment_1_2]: initial 0
- iS3YpPHAmB_1_2 [compartment_1_2]: initial 0
- iS3YpPeHAmB_1_2 [compartment_1_2]: initial 0
- S0YPHmAmB_1_2 [compartment_1_2]: initial 0
- S0YPeHmAmB_1_2 [compartment_1_2]: initial 0
- S0YpPHmAmB_1_2 [compartment_1_2]: initial 0
- S0YpPeHmAmB_1_2 [compartment_1_2]: initial 0
- iS0YpPHmAmB_1_2 [compartment_1_2]: initial 0
- iS0YpPeHmAmB_1_2 [compartment_1_2]: initial 0
- S1YPHmAmB_1_2 [compartment_1_2]: initial 0
- S1YPeHmAmB_1_2 [compartment_1_2]: initial 0
- S1YpPHmAmB_1_2 [compartment_1_2]: initial 0
- S1YpPeHmAmB_1_2 [compartment_1_2]: initial 0
- iS1YpPHmAmB_1_2 [compartment_1_2]: initial 0
- iS1YpPeHmAmB_1_2 [compartment_1_2]: initial 0
- S2YPHmAmB_1_2 [compartment_1_2]: initial 0
- S2YPeHmAmB_1_2 [compartment_1_2]: initial 0
- S2YpPHmAmB_1_2 [compartment_1_2]: initial 0
- S2YpPeHmAmB_1_2 [compartment_1_2]: initial 0
- iS2YpPHmAmB_1_2 [compartment_1_2]: initial 0
- iS2YpPeHmAmB_1_2 [compartment_1_2]: initial 0
- S3YPHmAmB_1_2 [compartment_1_2]: initial 0
- S3YPeHmAmB_1_2 [compartment_1_2]: initial 0
- S3YpPHmAmB_1_2 [compartment_1_2]: initial 0
- S3YpPeHmAmB_1_2 [compartment_1_2]: initial 0
- iS3YpPHmAmB_1_2 [compartment_1_2]: initial 0
- iS3YpPeHmAmB_1_2 [compartment_1_2]: initial 0
- S0YPHmABm_1_2 [compartment_1_2]: initial 0
- S0YPeHmABm_1_2 [compartment_1_2]: initial 0
- S0YpPHmABm_1_2 [compartment_1_2]: initial 0
- S0YpPeHmABm_1_2 [compartment_1_2]: initial 0
- iS0YpPHmABm_1_2 [compartment_1_2]: initial 0
- iS0YpPeHmABm_1_2 [compartment_1_2]: initial 0
- S1YPHmABm_1_2 [compartment_1_2]: initial 0
- S1YPeHmABm_1_2 [compartment_1_2]: initial 0
- S1YpPHmABm_1_2 [compartment_1_2]: initial 0
- S1YpPeHmABm_1_2 [compartment_1_2]: initial 0
- iS1YpPHmABm_1_2 [compartment_1_2]: initial 0
- iS1YpPeHmABm_1_2 [compartment_1_2]: initial 0
- S2YPHmABm_1_2 [compartment_1_2]: initial 0
- S2YPeHmABm_1_2 [compartment_1_2]: initial 0
- S2YpPHmABm_1_2 [compartment_1_2]: initial 0
- S2YpPeHmABm_1_2 [compartment_1_2]: initial 0
- iS2YpPHmABm_1_2 [compartment_1_2]: initial 0
- iS2YpPeHmABm_1_2 [compartment_1_2]: initial 0
- S3YPHmABm_1_2 [compartment_1_2]: initial 0
- S3YPeHmABm_1_2 [compartment_1_2]: initial 0
- S3YpPHmABm_1_2 [compartment_1_2]: initial 0
- S3YpPeHmABm_1_2 [compartment_1_2]: initial 0
- iS3YpPHmABm_1_2 [compartment_1_2]: initial 0
- iS3YpPeHmABm_1_2 [compartment_1_2]: initial 0
- S0YPHAmBm_1_2 [compartment_1_2]: initial 0
- S0YPeHAmBm_1_2 [compartment_1_2]: initial 0
- S0YpPHAmBm_1_2 [compartment_1_2]: initial 0
- S0YpPeHAmBm_1_2 [compartment_1_2]: initial 0
- iS0YpPHAmBm_1_2 [compartment_1_2]: initial 0
- iS0YpPeHAmBm_1_2 [compartment_1_2]: initial 0